Regulon: ZCF26 regulon (part 2 of 2)
Species: Candida albicans SC5314
Database: YEASTRACT+
Systematic name: C4_02180C_A
Product: Zcf26p
Targets: 2858 genes: 0 with DNA binding evidence, 2858 with expression evidence, 0 with both
Sign: positive means that the factor raises the gene's expression

ZCF3, ZCF31, ZCF39, ZCF5, ZCF6, tA(AGC)5, tD(GUC)4, tE(UUC)1, tE(UUC)3, tE(UUC)4, tE(UUC)7, tF(GAA)1, tH(GUG)3, tK(UUU)2, tL(CAA)6, tN(GUU)4, tS(AGA)1, tV(AAC)1, tV(AAC)4, tV(UAC)1, tY(GUA)3

RNA-seq analysis - WT vs TF Deletion (indirect evidence; PMID 38905306). Strain SN152. Condition: Grown in Spider medium (1% peptone, 1% yeast extract, 1% mannitol, 0.5% NaCl, and 0.2% K2HPO4) in 12-well polystyrene plates at 37°C for 18 h under biofilm formation conditions. Transcription factor gene deletion. Genes positively regulated (572):
AAH1, AAT1, AAT22, ACP1, ACT1, ADE13, ADE8, ADH1, ADK1, ADO1, AHP1, ALI1, APA2, APT1, ARA1, ARC15, ARC18, ARC19, ARF2, ARO2, ARO3, ARO4, ARO8, ARP4, ARP9,
ASF1, ATF1, ATP14, ATP17, ATP5, ATP7, ATX1, BAT21, BAT22, BLP1, C1_00320W_A, C1_00520W_A, C1_00700W_A, C1_00810W_A, C1_01190C_A, NRI2, C1_01940C_A, C1_02290C_A, C1_02330C_A, C1_02410C_A, C1_02450C_A, C1_02470W_A, C1_02510W_A, C1_02780W_A, C1_02970W_A,
C1_03510C_A, C1_03840W_A, C1_03940W_A, C1_04120C_A, C1_04220C_A, C1_04280C_A, C1_04360C_A, C1_04720W_A, C1_04910C_A, C1_05160C_A, C1_05230W_A, C1_05990C_A, C1_06030C_A, C1_06480C_A, C1_06840C_A, C1_07060C_A, C1_07160C_A, C1_07510W_A, C1_08350C_A, C1_08470W_A, C1_09060C_A, C1_09240C_A, C1_09610W_A, C1_10190W_A, C1_10500W_A,
C1_10580C_A, C1_10820C_A, C1_11100W_A, C1_11110C_A, C1_11120C_A, C1_11320C_A, C1_11760C_A, C1_11800C_A, C1_11960C_A, C1_12540W_A, C1_12640W_A, C1_12660W_A, C1_12760W_A, RIB7, C1_13190W_A, C1_13260W_A, C1_13270W_A, C1_13370W_A, C1_13380W_A, C1_14350W_A, LSM5, RPN11, C1_14500C_A, C2_00760C_A, C2_00770W_A,
C2_01030W_A, C2_01140C_A, C2_01160W_A, C2_01230W_A, C2_01660C_A, C2_01720C_A, C2_01930C_A, C2_02260W_A, C2_02390W_A, ERI1, C2_03110W_A, C2_03260W_A, C2_04170C_A, C2_05410W_A, ECS2, C2_05560W_A, C2_05710C_A, C2_06440C_A, C2_06480W_A, C2_06570C_A, C2_06660W_A, C2_06920C_A, C2_07140W_A, C2_07290W_A, C2_07420W_A,
C2_07630C_A, C2_08530C_A, C2_08840W_A, C2_08900W_A, C2_09180W_A, C2_09600C_A, C2_09650W_A, C2_09710C_A, C2_09830C_A, C2_09970C_A, C2_10070W_A, C2_10120W_A, C2_10200W_A, C2_10860C_A, C3_00170C_A, C3_01280W_A, C3_01430W_A, C3_01540W_A, PMP3, C3_02620C_A, C3_03340C_A, C3_03370C_A, C3_03380W_A, QCR6, C3_04620C_A,
C3_04810C_A, C3_05680W_A, C3_05790C_A, C3_06280W_A, C3_06540C_A, C3_06670C_A, C3_06700C_A, C3_06750W_A, C3_06800C_A, IML3, C3_06920W_A, C3_07050W_A, C3_07280C_A, C3_07700W_A, C4_00170W_A, C4_00700C_A, C4_00740W_A, C4_00770C_A, C4_01290W_A, C4_01300W_A, C4_01430C_A, C4_01460C_A, C4_01760W_A, C4_01840C_A, C4_02040W_A,
C4_02200C_A, C4_02400C_A, C4_02860W_A, C4_03190W_A, C4_03720C_A, C4_03770W_A, C4_03930C_A, C4_04380C_A, HUB1, C4_05330C_A, C4_05390W_A, C4_05440C_A, C4_05860W_A, C4_05890W_A, C4_06290W_A, TCA17, SEM1, C5_00130C_A, UBC13, C5_01230C_A, C5_01550C_A, C5_02520W_A, C5_02580W_A, C5_02660C_A, C5_02830W_A,
C5_03110C_A, C5_03440W_A, C5_03740W_A, C5_03780C_A, C5_03850W_A, C5_03920C_A, C5_03960W_A, C5_04550W_A, SPT4, C5_04720C_A, C5_04910W_A, C5_04990W_A, C6_00500C_A, C6_01350W_A, C6_01360W_A, C6_01370W_A, C6_02180W_A, C6_02330W_A, C6_02560W_A, C6_02680W_A, C6_02740W_A, C6_03320W_A, C6_03820C_A, C6_04180W_A, C6_04250W_A,
C6_04480C_A, C7_00150W_A, C7_00190W_A, C7_00250C_A, C7_00350C_A, C7_00770W_A, C7_00810W_A, C7_00920C_A, C7_01390W_A, C7_01650W_A, C7_01930C_A, C7_02370W_A, C7_02610C_A, C7_02780W_A, C7_03370C_A, C7_03780C_A, C7_03830C_A, C7_03840W_A, CAF16, CAM1, CAM1-1, CDC19, CDC21, CIC1, CLC1,
CMD1, COQ4, COX13, COX17, COX4, COX6, COX8, COX9, CR_00910W_A, TAF10, CR_01180W_A, CR_01440C_A, CR_02060W_A, CR_02630C_A, CR_02660C_A, CR_02690W_A, CR_02700W_A, CR_03020C_A, CR_03120W_A, CR_03600C_A, CR_04600W_A, CR_04730W_A, CR_04880W_A, CR_05310W_A, CR_05440W_A,
CR_05680C_A, CR_05910W_A, CR_06520C_A, CR_06620W_A, CR_06650C_A, CR_07080W_A, CR_07230W_A, CR_07570W_A, CR_08000C_A, UBC9, CR_08610W_A, CR_09010C_A, UBC7, CR_09460C_A, CR_09510C_A, CR_09620C_A, CR_09640C_A, CR_09660W_A, CR_09670C_A, CR_10040W_A, CR_10170C_A, CSH1, CSI2, CSP37, CUE5,
CYP1, CYS3, DAD1, DDR48, DED81, DES1, DOG1, DPB4, DPM1, DPP1, DQD1, DUS4, ECM15, EGD2, EIF4E, END3, ENO1, ERG1, ERG10, ERG11, ERG13, ERG2, ERG20, ERG25, ERG251,
ERG26, ERG28, ERG6, FBA1, FDH3, FGR41, FGR50, FRP2, GAD1, GCN3, GCV1, GCV3, GIG1, GLN1, GLO1, GNA1, GOR1, GPM1, GPM2, GPX2, GRE3, GRP2, GVP36, HAM1, HAP2,
HBR1, HCH1, HEM13, HEM4, HGH1, HGT20, HGT6, HGT8, HIS1, HIS4, HIS5, HIS7, HMO1, HOM2, HOM6, HRT1, HRT2, HSM3, HXK2, IDI1, IDP1, IFR2, ILV5, ILV6, IMG2,
IPK1, IPP1, IRO1, ISA2, ITS1, ITS2, LAP41, LEU2, LHP1, LYP1, LYS1, LYS12, LYS22, LYS9, MBF1, MCR1, MCU1, MED11, MET13, MET18, MET2, MET28, MET8, MLC1, MNN22,
MSI3, MUM2, NAP1, NAT4, NAT5, NHP6A, NIP1, NIT3, NOP13, NPL3, NTF2, OCA1, OFR1, OPI3, PAN6, PCL5, PDX3, PFY1, PGA10, PGA26, PGA53, PGA56, PGI1, PGK1, PHO13,
PHO15, PHO91, PIL1, PIN3, PMI1, PNP1, POL30, PRE1, PRI2, PRO2, PST3, PTC8, PYC2, QCR7, QCR9, QDR1, RAD51, RAM2, RBP1, RCN1, RCT1, RDI1, RDN25, RDN58, RFA2,
RFC2, RHD3, RHO1, RHR2, RIB3, RIB5, RIM1, ROT1, RPB4, RPB8, RPC10, RPG1A, RPL10, RPL15A, RPL16A, RPL2, RPL21A, RPL23A, RPL25, RPL27A, RPL28, RPL29, RPL3, RPL32, RPL35,
RPL37B, RPL38, RPL40B, RPL42, RPL43A, RPL5, RPL8B, RPL9B, RPN6, RPS10, RPS14B, RPS17B, RPS18, RPS20, RPS21B, RPS22A, RPS23A, RPS24, RPS25B, RPS26A, RPS27, RPS42, RPS4A, RPS6A, RPS8A,
RRP9, RUB1, RVS162, SAH1, SDS22, SEC13, SEC9, SEN15, SEO1, SER1, SER2, SER33, SFH5, SHA3, SHP1, SKP1, SLD1, SMT3, SMX4, SNF4, SNL1, SNO1, SNP3, SNZ1, SOD3,
SOD5, SOL3, SPE1, SRB1, STF2, STP4, SUI1, SUI2, SUT1, TAR1, TDH3, TEF1, TEF2, THR1, THR4, TIF11, TIF35, TIM9, TOA2, TOM22, TPI1, TPK1, TPS1, TRM12, TRR1,
TRX1, TSA1, TSA1B, TYE7, UAP1, UBI3, UBI4, UCF1, UME1, URA3, VMA10, VMA5, VPS28, YCP4, YHB5, YKE2, YPT1, YPT7, YPT72, YSA1, YTH1, ZCF26

RNA-seq analysis - TF Over-expression vs WT (indirect evidence; PMID 38905306). Strain CEC4665. Condition: Grown in Spider medium (1% peptone, 1% yeast extract, 1% mannitol, 0.5% NaCl, and 0.2% K2HPO4) in 12-well polystyrene plates at 37°C for 18 h with shaking at 110 rpm, under biofilm formation conditions. Transcription factor overexpression under 25 μg/ml doxycycline. Genes negatively regulated (1109):
ABP2, ABZ1, ACH1, ACO1, ACO2, ACS1, ADE5,7, ADH2, ADH5, ADO1, AFG1, AFG3, AGE1, AHA1, AHR1, ALA1, ALD5, ALD6, ALG5, ALT1, AMO2, AOX2, APG7, ARC1, ARD,
ARG81, ARL3, ARO1, ARO10, ARO3, ARO4, ARP8, ARR3, ARX1, ASC1, ASF1, ASH2, ASK1, ATM1, ATO1, ATP6, ATS1, BBC1, BEM1, BLP1, BMS1, BMT8, BMT9, BNI1, BUB3,
BUD23, BUL1, BUL4, C1_00160C_A, C1_00200C_A, C1_00460W_A, C1_00580W_A, C1_00630W_A, C1_00880W_A, GEM1, C1_00980W_A, C1_01090C_A, C1_01190C_A, C1_01250W_A, C1_01290C_A, C1_01470W_A, C1_01530C_A, C1_01580W_A, C1_01680C_A, C1_01840C_A, C1_02290C_A, C1_02320C_A, C1_02430C_A, C1_02490C_A, MNN44,
C1_02970W_A, C1_03270W_A, C1_03280W_A, C1_03360W_A, SIP3, C1_03720C_A, C1_03790C_A, C1_03870C_A, C1_04030W_A, C1_04040C_A, C1_04120C_A, C1_04160C_A, C1_04180W_A, C1_04220C_A, C1_04370C_A, C1_04490W_A, C1_04600C_A, C1_04820C_A, C1_04970W_A, C1_04980C_A, C1_05100W_A, C1_05160C_A, C1_05210C_A, C1_05270C_A, C1_05390C_A,
C1_05630C_A, C1_05790W_A, C1_06070W_A, C1_06270W_A, C1_06340W_A, C1_06410W_A, C1_06560W_A, C1_06630W_A, C1_06640C_A, NAA20, C1_06840C_A, C1_06970C_A, C1_07040C_A, C1_07160C_A, C1_07220W_A, C1_07490C_A, C1_07510W_A, C1_07840W_A, C1_07980C_A, C1_08350C_A, C1_08470W_A, C1_08490W_A, C1_08520C_A, C1_08610C_A, C1_08630W_A,
C1_08690W_A, C1_08900W_A, C1_08920W_A, MNN47, C1_09210C_A, C1_09320C_A, C1_09340C_A, C1_09440W_A, C1_09620C_A, C1_09710C_A, C1_10250C_A, GPC1, C1_10470W_A, C1_10510W_A, C1_10620W_A, C1_10710C_A, C1_10840C_A, C1_10920W_A, C1_11320C_A, C1_11790W_A, C1_11860W_A, C1_11880W_A, C1_11950W_A, CWP419, POM1,
C1_12240C_A, C1_12250C_A, C1_12610W_A, C1_12710C_A, C1_12840W_A, C1_12880C_A, C1_12910W_A, C1_13010W_A, C1_13060C_A, C1_13430C_A, C1_13560W_A, C1_13810W_A, ZMS1, C1_14080W_A, C1_14090W_A, C1_14190C_A, RSC8, C1_14330W_A, C2_00410C_A, C2_00490W_A, C2_00600C_A, C2_00690W_A, C2_00700W_A, C2_00750W_A, C2_00760C_A,
C2_00880W_A, C2_01030W_A, C2_01240C_A, C2_01250W_A, C2_01260W_A, C2_01450C_A, C2_01720C_A, C2_01740C_A, C2_02020W_A, C2_02120W_A, C2_02260W_A, C2_02270C_A, C2_02280W_A, C2_02390W_A, C2_02540W_A, C2_02840C_A, C2_02920W_A, C2_03450W_A, C2_03560C_A, C2_03760C_A, C2_03900C_A, C2_03950W_A, C2_04080W_A, C2_04120C_A, C2_04160W_A,
C2_04180C_A, RIM111, C2_04340C_A, CWR1, C2_04400W_A, C2_04500W_A, C2_04570W_A, C2_04780W_A, C2_04790C_A, C2_04820W_A, C2_05160C_A, C2_05300C_A, C2_05560W_A, C2_05590C_A, C2_05750W_A, C2_05770W_A, C2_05820W_A, C2_05960C_A, C2_06200C_A, C2_06440C_A, C2_06850W_A, C2_06920C_A, C2_06950C_A, C2_07030C_A, C2_07180W_A,
C2_07190C_A, C2_07270W_A, C2_07680W_A, C2_07720C_A, C2_07800W_A, C2_08100W_A, C2_08180C_A, C2_08390W_A, C2_09070C_A, C2_09570C_A, C2_09710C_A, COE1, C2_09860C_A, C2_09870W_A, C2_09960W_A, C2_10070W_A, PPR7, C2_10600W_A, C3_00030C_A, C3_00170C_A, C3_00340W_A, C3_00420W_A, C3_00450C_A, C3_00620C_A, C3_00790W_A,
C3_00830C_A, C3_00840C_A, C3_01780C_A, C3_01850W_A, PAL1, C3_01900C_A, C3_02020W_A, C3_02030W_A, C3_02260C_A, C3_02270W_A, C3_02290W_A, C3_02350W_A, STH1, C3_02630C_A, C3_02790W_A, C3_02920W_A, C3_03190C_A, C3_03270W_A, C3_03370C_A, C3_03470W_A, QCR6, C3_04630W_A, C3_04650W_A, C3_04740C_A, C3_04810C_A,
C3_04920C_A, C3_05160C_A, C3_05900W_A, C3_06050C_A, C3_06240C_A, C3_06610W_A, C3_06810W_A, C3_06940W_A, C3_07120W_A, C3_07170C_A, C3_07390C_A, C3_07420W_A, EVP1, C3_07550C_A, C3_07600W_A, C3_07670W_A, C4_00660W_A, C4_00730C_A, C4_00810C_A, C4_00820W_A, C4_00840W_A, C4_00880W_A, C4_00910C_A, C4_00950C_A, C4_01140C_A,
C4_01230C_A, C4_01710C_A, C4_01720C_A, C4_01820C_A, C4_01860C_A, C4_01910W_A, C4_01930C_A, C4_02040W_A, C4_02570C_A, SLX4, C4_02690W_A, C4_03080W_A, C4_03410W_A, C4_03690C_A, C4_03780C_A, C4_03810W_A, C4_04010W_A, C4_04020C_A, C4_04130W_A, C4_04720W_A, C4_04820C_A, C4_05230C_A, C4_05330C_A, C4_05340W_A, C4_05350W_A,
C4_05390W_A, C4_05640C_A, C4_05900C_A, NUM11, C4_06210C_A, CCJ1, C4_06650W_A, C4_06810C_A, C4_06940C_A, C4_07060W_A, C4_07080C_A, BRR2, C4_07140W_A, C4_07200C_A, C4_07260W_A, C5_00130C_A, C5_00160W_A, C5_00320W_A, C5_00350C_A, C5_00390C_A, C5_00510W_A, C5_00820W_A, C5_00840W_A, C5_01050C_A, PPR4,
C5_01490C_A, C5_01610W_A, C5_02040W_A, DOP1, C5_02220C_A, C5_02390C_A, C5_02500C_A, C5_02510C_A, C5_02590C_A, C5_02680W_A, C5_02690W_A, C5_02740W_A, C5_02780W_A, SPT8, C5_02990W_A, C5_03410C_A, C5_03650C_A, C5_03670C_A, C5_03770C_A, C5_03850W_A, C5_03870C_A, C5_04150C_A, C5_04410C_A, C5_04530W_A, C5_04620C_A,
C5_04640C_A, C5_04720C_A, C5_04940W_A, C5_04960W_A, C5_05140W_A, C5_05250C_A, OCT1, C6_00390W_A, C6_00550W_A, C6_00770C_A, C6_00900C_A, AIP5, C6_00920W_A, C6_00980C_A, C6_01040C_A, C6_01050W_A, C6_01220C_A, C6_01780C_A, C6_01980C_A, CMI1, C6_02330W_A, C6_02370C_A, C6_02380W_A, C6_02450W_A, C6_02460C_A,
C6_02490C_A, C6_02690C_A, C6_02790C_A, C6_02880W_A, C6_03070C_A, EMF1, C6_03300C_A, C6_03310W_A, C6_03370W_A, C6_03380W_A, C6_03440W_A, C6_03730C_A, C6_03880W_A, C6_03960W_A, C6_04120C_A, C6_04180W_A, C6_04510C_A, C7_00310C_A, C7_00350C_A, CTR9, C7_00770W_A, C7_00880C_A, C7_00910C_A, C7_01020C_A, C7_01030C_A,
C7_01040C_A, MSC3, C7_01150W_A, C7_01270C_A, C7_01280C_A, C7_01350C_A, C7_01510W_A, COE2, C7_01600W_A, C7_01610W_A, C7_01910C_A, C7_02120C_A, C7_02140W_A, C7_02220C_A, C7_02260W_A, C7_02280W_A, C7_02480W_A, C7_03000C_A, SAP190, C7_03150W_A, C7_03240W_A, C7_03270W_A, C7_03280C_A, C7_03470W_A, C7_03580C_A,
C7_03640C_A, C7_03660C_A, C7_03850W_A, C7_03880C_A, C7_04140C_A, C7_04310C_A, CAP1, CAR1, CAR2, CAS1, CBK1, CBP1, CCC1, CCP1, CDC21, CDC24, CDC3, CDC55, CDC7, CDR1, CDR11, CDR2, CEF1, CHA1, CHT2,
CHT4, CIC1, CIRT4B, CIT1, CLB4, CM_00220W, CM_00230W, CM_00240W, CM_00250W, CM_00340W, COB, COQ5, COX1, COX11, COX15, COX19, COX2, COX3B, CPH2, CPR6, CRP1, CRZ2, CR_00310C_A, CR_00490W_A, CR_00570W_A,
CR_00600C_A, CR_01020C_A, CR_01170W_A, CR_01220W_A, CR_01370C_A, CR_01820W_A, CR_02420W_A, CR_02500W_A, CR_02570C_A, CR_02930W_A, MRP21, CR_03110W_A, CR_03120W_A, CR_03230W_A, CR_03250C_A, CR_03350C_A, CR_03400W_A, CR_03470W_A, CR_03660C_A, CR_03670W_A, CR_03730C_A, CR_03870W_A, CR_03940W_A, CR_04110W_A, CR_04140W_A,
CR_04170W_A, CR_04220C_A, CR_04240C_A, CR_04350C_A, CR_04500C_A, CR_04580W_A, CR_04600W_A, CR_04820W_A, CR_04860C_A, CR_04870C_A, CR_05030W_A, SAP155, CR_05150W_A, CR_05540C_A, CR_05550C_A, MDM36, VPS75, CR_05970C_A, CR_06290C_A, CR_06840W_A, CR_07020W_A, CR_07140C_A, CR_07170W_A, CR_07190W_A, CR_07200W_A,
CR_07250C_A, CR_07320C_A, CR_07760W_A, CR_07780W_A, CR_08400C_A, CR_08550W_A, CR_08670C_A, CR_08710W_A, SLP3, CR_09110C_A, CR_09530C_A, CR_09560C_A, CR_09660W_A, CR_09670C_A, CR_09740W_A, CR_09800C_A, GNP2, CR_09930W_A, CR_10170C_A, CR_10280W_A, CR_10530W_A, CR_10830C_A, CSO99, CSP2, CTA4,
CTA6, CTF8, CTR1, CTR2, CUP1, CYC1, CYC3, CYM1, CYS3, CYS4, CYT2, DAL1, DBP3, DBP8, DED81, DIP2, DIP5, DJP1, DOS2, DOT1, DPB2, DPS1-1, DQD1, DRE2, DSL1,
DUG3, DUT1, DYN1, EBP1, ECM1, ECM17, ECM21, ECM25, ECM38, ECM42, EFT2, EGD1, EGD2, EHD3, EHT1, ELP3, ENA2, ENP1, ERB1, ERV1, ESC4, EXO1, FCY21, FDH1, FDH3,
FEN1, FGR39, FMO1, FMO2, FMT1, FOL1, FRE30, FRE7, FRP3, FRP6, FRS2, FTR2, FUM12, FUN12, FZO1, GAD1, GAL1, GAL10, GAL102, GAL7, GAP4, GAP5, GCN1, GCN4, GCR3,
GCV1, GCV2, GCV3, GDH2, GDH3, GEF2, GIN1, GIN4, GIT1, GIT2, GLC3, GLN4, GLY1, GPI7, GPR1, GPX2, GRE3, GRP1, GUA1, GUS1, GUT1, GYP7, HAS1, HBR3, HCA4,
HCM1, HCR1, HEM13, HEM2, HEM3, HGT14, HGT16, HGT17, HGT20, HGT3, HGT7, HHF1, HHF22, HHT2, HHT21, HIS3, HIS4, HIS5, HIS7, HMO1, HMT1, HOL2, HOM2, HOM6, HPA2,
HPD1, HRR25, HSE1, HSK3, HSP21, HSP60, HSP90, HTA2, HTB1, HWP2, HXK2, HYM1, HYU1, IDP1, IDP2, IFE2, IFF8, IFI3, IFM1, IHD1, ILS1, IMG2, INO4, IPT1, IRO1,
IRR1, ISA2, ITR1, KAP120, KGD1, KIC1, KIP4, KRE30, KRR1, KSP1, KSR1, LAB5, LDG3, LEU1, LEU2, LEU42, LSP1, LTE1, LYS1, LYS142, LYS2, LYS22, LYS4, LYS9, MAC1,
MAE1, MAK21, MAK5, MAM33, MAS1, MAS2, MCA1, MCU1, MDH1, MDJ1, MDJ2, MDL2, MDM34, MDN1, MEF2, MES1, MET13, MET14, MET15, MET2, MET28, MET3, MET6, MGE1, MGM101,
MIA40, MIF2, MIR1, MIS11, MIS12, MLH1, MLP1, MLS1, MMS22, MNN1, MPH1, C5_01700W_A, MRP17, MRP2, MRP20, MRP7, MRPL10, MRPL19, MRPL27, MRPL3, MRPL33, MRPL37, MRPL40, MRPL6, MRPL8,
MRPS9, MRS2, MRV8, MSB2, MSF1, MSH2, MSH6, MSK1, MSM1, MSN5, MSO1, MSS116, MSS51, MST1, MSU1, MSW1, MTG2, MTM1, MTO1, NAD1, NAD2, NAD4, NAD5, NAD6, NAG3,
NAM2, NAP1, NAT2, NAT4, NBP35, NDE1, NEP1, NIP100, NIT3, NMA111, NMD5, NOC2, NOG1, NOP13, NOP14, NOP4, NOP6, NRG1, NUP159, NUP82, OAC1, OFD1, OPT2, OPT6, OYE23,
PAM16, PAM18, PCK1, PCL5, PCL7, PCT1, PDC12, PDS5, PES1, PET127, PET9, PEX1, PEX4, PEX5, PGA58, PGA6, PGA61, PGM2, PHHB, PHM7, PHO112, PHO114, PHO4, PHO87, PHO89,
PHO91, PHR1, PIM1, PIN3, PMT6, POB3, POL1, POL2, POL3, POL30, POL32, PPG1, PRI2, PRO2, PRS, PRS1, PSA2, PSD2, PSF1, PSP1, PST2, PTC5, PTC8, PUF3, PUS4,
PUS7, PUT1, PUT2, PWP1, PWP2, PXA1, PXA2, PXP2, QDR1, RAD18, RAD50, RAD51, RAD52, RAD53, RAS1, RBT1, RBT4, RDH54, RDN18, RDN25, REG1, REI1, REX2, RFA1, RFA2,
RFC1, RFC5, RGA2, RGD3, RGS2, RHO1, RIA1, RIB4, RIM11, RIM2, RKI1, RNR21, RNR3, RPA135, RPA190, RPB4, RPC40, RPF2, RPL10, RPL5, RPL6, RPL7, RPO41, RPS1, RPS12,
RPS13, RPS17B, RPS19A, RPS20, RPS3, RPS42, RPS6A, RRNL, RRNS, RRP6, RRP8, RSM22, RVB2, RVS167, SAH1, SAM4, SBA1, SCO1, SDA1, SDC1, SDH12, SDH2, SDS24, SEC26, SEN1,
SER1, SES1, SFL2, SGA1, SGO1, SGS1, SGT1, SHA3, SHM2, SHY1, SIK1, SLP2, SMC1, SMC4, SMC5, SMC6, SMP2, SNF1, SNF5, SNO1, SNQ2, SNZ1, SOD5, SPA2, SPB1,
SPE3, SPT6, SRD1, SRP40, SSA2, SSB1, SSC1, SSD1, SSK1, SSY1, STB5, STD1, STE23, STF2, STI1, STP2, SUC1, SUT1, SUV3, SWD2, SWE1, SWI4, SWI6, SYS3, TAR1,
TAZ1, TEC1, TEL1, TEM1, TES15, THI20, THR4, TIF4631, TIM10, TIM13, TIM17, TIM21, TIM22, TIM23, TIM44, TIM50, TIM54, TIM8, TIP41, TOM1, TOM20, TOM22, TOM40, TOM6, TOM7,
TOP2, TOR1, TOS4, TPS2, TRA1, TRM2, TRP5, TUB2, TUF1, TUS1, TYE7, UBP13, UCF1, UGA1, UGA33, URA2, URA3, URA4, URA7, UTP20, UTP21, UTP5, VAS1, VPH2, VPS13,
VPS16, VTC3, VTC4, WOR3, YAH1, YBL053, YCG1, YCK2, YCS4, YFH1, YHB1, YHB5, YHM1, YME1, YML6, YNK1, YOX1, YPS7, YRB1, YTH1, YTM1, ZCF1, ZCF2, ZCF23, ZCF28,
ZCF29, ZPR1, ZRT2, ZSF1, ZUO1, tA(UGC)3mt, tM(CAU)5mt, tN(GUU)5mt, tS(UGA)4mt
